RHEA:61300: 5-deoxyribulose 1-phosphate aldolase

Enzyme classification: EC 4.1.2.62, 5-deoxyribulose 1-phosphate aldolase
Equation: 5-deoxy-D-ribulose 1-phosphate = dihydroxyacetone phosphate + acetaldehyde
Participants:
- 5-deoxy-D-ribulose 1-phosphate [5-deoxy-D-ribulose 1-phosphate(2−)]: CHEBI:144504; formula C5H9O7P, charge -2; SMILES C[C@@H](O)[C@@H](O)C(=O)COP(=O)([O-])[O-]
- dihydroxyacetone phosphate [glycerone phosphate(2−)]: CHEBI:57642; formula C3H5O6P, charge -2; SMILES O=C(CO)COP(=O)([O-])[O-]
- acetaldehyde: CHEBI:15343; formula C2H4O, charge 0; SMILES CC=O
Reaction SMILES (left to right): C[C@@H](O)[C@@H](O)C(=O)COP(=O)([O-])[O-]>>O=C(CO)COP(=O)([O-])[O-].[H]C(C)=O
Status: approved, chemically balanced.
Cross-references: MetaCyc RXN-21316

Enzymes curated in Swiss-Prot (3 proteins, 3 organisms):
- Bacillus thuringiensis serovar kurstaki (strain ATCC 35866 / NRRL B-4488 / HD73): drdA, 5-deoxy-D-ribulose 1-phosphate aldolase (P0DTQ0; physiological direction left-to-right; experimental; PMID:30082730)
- Escherichia coli O45:K1 (strain S88 / ExPEC): ald2, 5-methylthioribulose-1-phosphate/5-deoxyribulose-1-phosphate aldolase (B7MMH7; physiological direction left-to-right; experimental; PMID:31950558)
- Rhodospirillum rubrum (strain ATCC 11170 / ATH 1.1.1 / DSM 467 / LMG 4362 / NCIMB 8255 / S1): ald2, 5-methylthioribulose-1-phosphate/5-deoxyribulose-1-phosphate aldolase (Q2RXI1; physiological direction left-to-right; experimental; PMID:31950558)

Literature: PMID:31950558, PMID:30082730
